Reaction: dTDP-4-oxo-2,6-dideoxy-D-allose <-> dTDP-4-oxo-2,6-dideoxy-L-mannose (SABIO-RK)